Reaction: acetyl-CoA + carnitine = O-acetyl-(R)-carnitine + CoA
Mass and charge balanced.
Compounds:
- acetyl-CoA (MNXM1104266; chebi:57288), C23H34N7O17P3S, charge -4, SMILES CC(=O)SCCNC(=O)CCNC(=O)[C@H](O)C(C)(C)COP(=O)([O-])OP(=O)([O-])OC[C@H]1O[C@@H](N2C=NC3=C2N=CN=C3N)[C@H](O)[C@@H]1OP(=O)([O-])[O-]
- carnitine (MNXM731667; chebi:17126), C7H15NO3, charge 0, SMILES C[N+](C)(C)CC(O)CC(=O)[O-]
- O-acetyl-(R)-carnitine (MNXM726103; chebi:57589), C9H17NO4, charge 0, SMILES CC(=O)O[C@H](CC(=O)[O-])C[N+](C)(C)C
- CoA (MNXM727276; chebi:57287), C21H32N7O16P3S, charge -4, SMILES CC(C)(COP(=O)([O-])OP(=O)([O-])OC[C@H]1O[C@@H](N2C=NC3=C2N=CN=C3N)[C@H](O)[C@@H]1OP(=O)([O-])[O-])[C@@H](O)C(=O)NCCC(=O)NCCS

The same reaction in each source database:
- KEGG: Acetyl-CoA + Carnitine <=> CoA + O-Acetylcarnitine
- SABIO-RK: Acetyl-CoA + Carnitine = Coenzyme A + O-Acetyl-L-carnitine
- ModelSEED: Acetyl-CoA + Carnitine = CoA + O-Acetylcarnitine

Names: acetyl-CoA:carnitine O-acetyltransferase; Acetyl-CoA:carnitine O-acetyltransferase; carnitine O-acetyltransferase
EC numbers: 2.3.1.7 (carnitine O-acetyltransferase)
Source identifiers: KEGG R02396, SABIO-RK 420, ModelSEED rxn39338
MetaNetX MNXR153276
